Reaction: a (7Z,10Z)-hexadecadienoyl-containing glycerolipid (MNXM146702) + 2 a reduced ferredoxin [iron-sulfur] cluster (MNXM169) + O2 (MNXM735438) = a (7Z,10Z,13Z)-hexadecatrienoyl-containing glycerolipid (MNXM146703) + 2 an oxidized ferredoxin [iron-sulfur] cluster (MNXM178) + 2 H2O (WATER)
Not balanced or not checked.

The same reaction in each source database:
- MetaCyc: a [glycerolipid]-(7Z,10Z)-hexadecadienoate + dioxygen + 2 a reduced ferredoxin [iron-sulfur] cluster + 2 H+ => a [glycerolipid]-(7Z,10Z,13Z)-hexadecatrienoate + 2 H2O + 2 an oxidized ferredoxin [iron-sulfur] cluster

Names: sn-2 acyl-lipid omega-3 desaturase (ferredoxin)
EC numbers: 1.14.19.35 (sn-2 acyl-lipid omega-3 desaturase (ferredoxin))
Source identifiers: MetaCyc RXN-16049
MetaNetX MNXR119803
